Bile acid synthesis in Homo sapiens (part 1 of 2)
Subsystem of Swainston2016 - Reconstruction of human metabolic network (Recon 2.2) (BioModels MODEL1603150001), a genome-scale metabolic model of Homo sapiens. It holds 125 reactions and 43 genes.

- ATP(4-) + coenzyme A(4-) + 3alpha,7alpha-dihydroxy-5beta-cholestan-26-oic acid => 3alpha,7alpha-dihydroxy-5beta-cholestan-26-oyl-CoA + AMP(2-) + diphosphate(3-) in the endoplasmic reticulum. Very-long-chain-fatty-acid-CoA ligase (EC 6.2.1.7), encoded by SLC27A2 or SLC27A5. from uniprot and lit - see human recon lit refs divalent cation requirement - unclear which one, reaction inhibited in the presence of EDTA (may just be MgATP or MgATP) - see Kelley and Vessey Biochimica et Biophysica Acta (1994) 1209: 51-55 temporarily will have H+ balance reaction NJ
- ATP(4-) + coenzyme A(4-) + deoxycholate <=> AMP(2-) + diphosphate(3-) + deoxycholoyl-CoA(4-) in the endoplasmic reticulum. RE2635 (EC 6.2.1.7), encoded by SLC27A5. PMID 6639941. IT - fixed proton
- 3alpha,7alpha-dihydroxy-5beta-cholestan-26-oyl-CoA + 0.5 dioxygen => 3alpha,7alpha-dihydroxy-5beta-cholest-24-enoyl-CoA + water in the endoplasmic reticulum. alpha-methylacyl-CoA racemase (reductase) (EC 5.1.99.4), encoded by AMACR. should be analogous to AMACRr as per KEGG - in this case: reductase not a racemase NJ
- ATP(4-) + coenzyme A(4-) + 3alpha,7alpha,12alpha-trihydroxy-5beta-cholestan-26-oic acid => (25R)-3alpha,7alpha,12alpha-trihydroxy-5beta-cholestan-26-oyl-CoA(4-) + AMP(2-) + diphosphate(3-) in the endoplasmic reticulum. Very-long-chain-fatty-acid-CoA ligase (EC 6.2.1.7), encoded by SLC27A2. from uniprot and lit - see human recon lit refs divalent cation requirement - unclear which one, reaction inhibited in the presence of EDTA (may just be MgATP or MgATP) - see Kelley and Vessey Biochimica et Biophysica Acta (1994) 1209: 51-55 temporarily will have H+ balance reaction NJ
- (25R)-3alpha,7alpha,12alpha-trihydroxy-5beta-cholestan-26-oyl-CoA(4-) => (25S)-3alpha,7alpha,12alpha-trihydroxy-5beta-cholestanoyl-CoA in the endoplasmic reticulum. alpha-methylacyl-CoA racemase (EC 5.1.99.4), encoded by AMACR. see Russell bile acid biosynthesis review uniprot NJ
- ammonium + ATP(4-) + 5'-xanthylate(2-) => 2 proton + AMP(2-) + diphosphate(3-) + GMP(2-) in the cytoplasm. Xanthosine-5-phosphate:ammonia ligase (AMP-forming) Purine metabolism EC:6.3.4.1, encoded by GMPS. PMID 6260205, 6698284, 7559506, 7706277, 8089153.
- ATP(4-) + coenzyme A(4-) + deoxycholate <=> AMP(2-) + diphosphate(3-) + deoxycholoyl-CoA(4-) in the cytoplasm. RE2635 (EC 6.2.1.7), no gene assigned. PMID 6639941.
- taurine + deoxycholoyl-CoA(4-) <=> proton + coenzyme A(4-) + taurodeoxycholate in the cytoplasm. RE1846 (EC 2.3.1.65), encoded by BAAT. PMID 10884298, 11980911.
- glycine + choloyl-CoA(4-) <=> coenzyme A(4-) + glycocholate in the cytoplasm. Choloyl-CoA:glycine N-choloyltransferase Bile acid biosynthesis / Taurine and hypotaurine metabolism EC:2.3.1.65, encoded by BAAT. PMID 10884298, 12239217, 12543708, 15026425, 3741411, 6884990.
- taurine + choloyl-CoA(4-) <=> coenzyme A(4-) + taurocholate in the cytoplasm. Choloyl-CoA:glycine N-choloyltransferase Bile acid biosynthesis / Taurine and hypotaurine metabolism EC:2.3.1.65, encoded by BAAT. PMID 10884298, 12239217, 12543708, 15026425, 3741411, 6884990.
- ATP(4-) + coenzyme A(4-) + chenodeoxycholate => AMP(2-) + diphosphate(3-) + chenodeoxycholoyl-CoA in the cytoplasm. Chenodeoxycholate:CoA ligase (AMP-forming) Bile acid biosynthesis EC:6.2.1.7, encoded by SLC27A5. PMID 10749848, 10884298, 15026425, 438652, 6173037.
- ATP(4-) + taurine + lithocholate <=> proton + AMP(2-) + diphosphate(3-) + taurolithocholate in the cytoplasm. RE2637 (EC 2.3.1.65), encoded by BAAT. PMID 11980911.
- ATP(4-) + glycine + lithocholate <=> proton + AMP(2-) + diphosphate(3-) + glycolithocholate in the cytoplasm. RE2638 (EC 2.3.1.65), encoded by BAAT. PMID 11980911.
- glycine + chenodeoxycholoyl-CoA <=> coenzyme A(4-) + glycochenodeoxycholate in the cytoplasm. glycine N-choloyltransferase EC:2.3.1.65, encoded by BAAT. PMID 12810727, 6884990.
- dioxygen + coenzyme A(4-) + 3alpha,7alpha-dihydroxy-5beta-cholestan-26-oyl-CoA => water + propionyl-CoA(4-) + chenodeoxycholoyl-CoA in the cytoplasm. RE1836 (EC 2.3.1.154), no gene assigned. PMID 10706581.
- water + chenodeoxycholoyl-CoA => proton + coenzyme A(4-) + chenodeoxycholate in the cytoplasm. RE1835 (EC 3.1.2.2), encoded by ACOT1 or ACOT6 or BAAT. PMID 10817395, 10944470, 11454857, 11673457. IT - fixed proton
- taurine + chenodeoxycholoyl-CoA <=> coenzyme A(4-) + taurochenodeoxycholate in the cytoplasm. RE1845 (EC 2.3.1.65), encoded by BAAT. PMID 11980911. IT - removed 4 h[c] from compEHMN reaction as they were not necessary
- water + propionyl-CoA(4-) <=> proton + coenzyme A(4-) + propionate in the cytoplasm. RE2649 (EC 3.1.2.2), encoded by ACOT1 or ACOT6 or BAAT. PMID 11013297.
- ATP(4-) + coenzyme A(4-) + Cholate c => AMP(2-) + diphosphate(3-) + choloyl-CoA(4-) in the endoplasmic reticulum. Cholate:CoA ligase (AMP-forming) Bile acid biosynthesis EC:6.2.1.7, encoded by SLC27A5. PMID 10749848, 10884298, 438652.
- ATP(4-) + coenzyme A(4-) + chenodeoxycholate => AMP(2-) + diphosphate(3-) + chenodeoxycholoyl-CoA in the endoplasmic reticulum. Chenodeoxycholate:CoA ligase (AMP-forming) Bile acid biosynthesis EC:6.2.1.7, encoded by SLC27A5. PMID 10749848, 10884298, 15026425, 438652, 6173037.
- water + choloyl-CoA(4-) => proton + coenzyme A(4-) + Cholate c in the cytoplasm. RE1834 (EC 3.1.2.2), encoded by ACOT8 or ACOT1 or ACOT6 or BAAT. PMID 10817395, 10944470, 11454857, 11673457. IT - fixed proton
- water + NADP(3-) + Cholate c => dioxygen + proton + NADPH(4-) + deoxycholate in the cytoplasm. RE2112, no gene assigned. PMID 11344576, 12393855.
- proton + NADPH(4-) + 7alpha-hydroxycholest-4-en-3-one => NADP(3-) + 7alpha-hydroxy-5beta-cholestan-3-one in the cytoplasm. aldo-keto reductase family 1, member D1 (delta 4-3-ketosteroid-5-beta-reductase) (EC 1.3.99.6), encoded by AKR1D1. refs: uniprot, KEGG DW Russell bile acid synthesis review paper (see human recon journal citations) NJ
- dioxygen + proton + NADPH(4-) + 5beta-cholestane-3alpha,7alpha,12alpha-triol <=> water + NADP(3-) + 5beta-cholestane-3alpha,7alpha,12alpha,26-tetrol in the cytoplasm. 5beta-Cholestane-3alpha,7alpha,12alpha-triol,NADPH:oxygen oxidoreductase (26-hydroxylating) Bile acid biosynthesis EC:1.14.13.15, no gene assigned. PMID 1591235, 271969, 4026854, 7077149. IT - HepatoNet mapping of HC01455 to dhochoylcoa was wrong, xoltetrol is correct mapping. Therefore, r0742 is identical to P45027A11m and r0741 is cytosol version of P45027A11m
- NADP(3-) + 5beta-cholestane-3alpha,7alpha-diol <=> proton + NADPH(4-) + 7alpha-hydroxy-5beta-cholestan-3-one in the cytoplasm. 3alpha,7alpha-Dihydroxy-5beta-cholestane:NADP+ oxidoreductase (B-specific); 3alpha,7alpha-Dihydroxy-5beta-cholestane:NADP+ oxidoreductase Bile acid biosynthesis EC:1.1.1.50, encoded by AKR1C4. PMID 1554355, 1591235, 3459552.
- proton + NADPH(4-) + 7alpha,12alpha-dihydroxycholest-4-en-3-one => NADP(3-) + 7alpha,12alpha-dihydroxy-5beta-cholestan-3-one in the cytoplasm. aldo-keto reductase family 1, member D1 (delta 4-3-ketosteroid-5-beta-reductase) (EC 1.3.99.6), encoded by AKR1D1. refs: uniprot, KEGG DW Russell bile acid synthesis review paper (see human recon journal citations) NJ
- NADP(3-) + 5beta-cholestane-3alpha,7alpha,12alpha-triol <=> proton + NADPH(4-) + 7alpha,12alpha-dihydroxy-5beta-cholestan-3-one in the cytoplasm. 3alpha,7alpha,12alpha-Trihydroxy-5beta-cholestane:NADP+ oxidoreductase (B-specific); 3alpha,7alpha,12alpha-Trihydroxy-5beta-cholestane:NADP+ oxidoreductase Bile acid biosynthesis EC:1.1.1.50, encoded by AKR1C4. PMID 1591235, 3459552.
- dioxygen + proton + NADPH(4-) + 26-hydroxycholesterol => water + NADP(3-) + 7alpha,26-dihydroxycholesterol in the cytoplasm. RE1803 (EC 1.14.13.17), no gene assigned. PMID 11067870, 11181760, 11454857.
- water + NADP(3-) + 3alpha,7alpha-dihydroxy-5beta-cholestan-26-al <=> 2 proton + NADPH(4-) + 3alpha,7alpha-dihydroxy-5beta-cholestan-26-oic acid in the cytoplasm. RE1807, no gene assigned. PMID 9660774.
- water + NAD(1-) + 3alpha,7alpha-dihydroxy-5beta-cholestan-26-al <=> 2 proton + NADH(2-) + 3alpha,7alpha-dihydroxy-5beta-cholestan-26-oic acid in the cytoplasm. 3alpha,7alpha-Dihydroxy-5beta-cholestan-26-al:NAD+ oxidoreductase Bile acid biosynthesis EC:1.2.1.3, encoded by ALDH3A2 or ALDH1B1 or ALDH9A1 or ALDH7A1. PMID 11182138, 8155713, 9538213.
- proton + NADH(2-) + 7alpha-hydroxy-5beta-cholestan-3-one => NAD(1-) + 5beta-cholestane-3alpha,7alpha-diol in the cytoplasm. aldo-keto reductase family 1, member C4 (chlordecone reductase; 3-alpha hydroxysteroid dehydrogenase, type I; dihydrodiol dehydrogenase 4) (EC 1.1.1.50), encoded by AKR1C4.
- NAD(1-) + 5beta-cholestane-3alpha,7alpha,26-triol <=> proton + NADH(2-) + 3alpha,7alpha-dihydroxy-5beta-cholestan-26-al in the cytoplasm. alcohol dehydrogenase Bile acid biosynthesis EC:1.1.1.1, encoded by (ADH1A and ADH1B and ADH1C) or ADH4 or ADH5 or ADH6 or ADH7. PMID 5487878, 6338006, 6379302.
- proton + NADH(2-) + 7alpha,12alpha-dihydroxy-5beta-cholestan-3-one => NAD(1-) + 5beta-cholestane-3alpha,7alpha,12alpha-triol in the cytoplasm. aldo-keto reductase family 1, member C4 (chlordecone reductase; 3-alpha hydroxysteroid dehydrogenase, type I; dihydrodiol dehydrogenase 4) (EC 1.1.1.50), encoded by AKR1C4.
- NAD(1-) + 20-hydroxycholesterol <=> proton + NADH(2-) + 7alpha-hydroxycholest-4-en-3-one in the cytoplasm. RE1796 (EC 5.3.3.1), no gene assigned. PMID 10599696, 11067870, 11454857, 1401999.
- 3alpha,7alpha-dihydroxy-5beta-cholest-24-enoyl-CoA + water + proton + NADH(2-) => 3alpha,7alpha,12alpha-trihydroxy-5beta-cholestan-26-al + coenzyme A(4-) + NAD(1-) in the cytoplasm. 5beta-Cholestane-3alpha,7alpha,12alpha,26-tetraol:NAD+ 26-oxidoreductase Bile acid biosynthesis EC:1.1.1.161, no gene assigned. PMID 1591235, 6338006.
- NAD(1-) + 5beta-cholestane-3alpha,7alpha,27-triol <=> proton + NADH(2-) + 3alpha,7alpha-dihydroxy-5beta-cholestan-26-al in the cytoplasm. RE1804, no gene assigned. PMID 9660774.
- NAD(1-) + 5beta-cholestane-3alpha,7alpha,12alpha,26-tetrol <=> proton + NADH(2-) + 3alpha,7alpha,12alpha-trihydroxy-5beta-cholestan-26-al in the cytoplasm. RE2625, no gene assigned. PMID 9660774.
- 2 proton + NADH(2-) + 3alpha,7alpha,12alpha-trihydroxy-5beta-cholestan-26-oic acid <=> water + NAD(1-) + 3alpha,7alpha,12alpha-trihydroxy-5beta-cholestan-26-al in the cytoplasm. RE3346 (EC 1.2.1.3), encoded by ALDH3A1 or ALDH9A1. PMID 1591235.
- water + NADP(3-) + 3alpha,7alpha,12alpha-trihydroxy-5beta-cholestan-26-al <=> 2 proton + NADPH(4-) + 3alpha,7alpha,12alpha-trihydroxy-5beta-cholestan-26-oic acid in the cytoplasm. RE2626, no gene assigned. PMID 9210654, 9660774.
- dioxygen + proton + NADPH(4-) + 5beta-cholestane-3alpha,7alpha,12alpha-triol => water + NADP(3-) + 5beta-cholestane-3alpha,7alpha,12alpha,25-tetrol in the cytoplasm. RE1806 (EC 1.14.13.67), no gene assigned. PMID 10706592, 11454857, 9931427.
- dioxygen + proton + NADPH(4-) + 5beta-cholestane-3alpha,7alpha,12alpha,25-tetrol => water + NADP(3-) + 5beta-cholestane-3alpha,7alpha,12alpha,23,25-pentol in the cytoplasm. RE1809 (EC 1.14.13.67), no gene assigned. PMID 10706592, 11454857, 9931427.
- NADP(3-) + 26-hydroxycholesterol <=> proton + NADPH(4-) + 3beta-hydroxy-5-cholestenal in the cytoplasm. RE1827, no gene assigned. PMID 9660774.
- water + NADP(3-) + 3beta-hydroxy-5-cholestenal <=> 2 proton + NADPH(4-) + 3beta-hydroxy-5-cholestene-27-oate in the cytoplasm. RE1830, no gene assigned. PMID 9660774.
- dioxygen + proton + NADPH(4-) + 3beta-hydroxy-5-cholestene-27-oate => water + NADP(3-) + 3beta,7alpha-dihydroxy-5-cholestenoate in the cytoplasm. RE1828, no gene assigned. PMID 9660774.
- NADP(3-) + 3beta,7alpha-dihydroxy-5-cholestenoate <=> proton + NADPH(4-) + 7alpha-hydroxy-3-oxo-4-cholestenoic acid anion in the cytoplasm. RE1829, no gene assigned. PMID 9660774.
- dioxygen + proton + NADPH(4-) + 5beta-cholestane-3alpha,7alpha,12alpha,25-tetrol => water + NADP(3-) + 5beta-cholestane-3alpha,7alpha,12alpha,24R,25-pentol in the cytoplasm. RE1811 (EC 1.14.13.67), no gene assigned. PMID 10706592, 11454857, 9931427.
- NADP(3-) + 5beta-cholestane-3alpha,7alpha,12alpha,24S,25-pentol <=> proton + NADPH(4-) + 3alpha,7alpha,12alpha,25-tetrahydroxy-5beta-cholestane-24-one in the cytoplasm. RE2633, no gene assigned. PMID 10706592, 9931427.
- dioxygen + proton + NADPH(4-) + 5beta-cholestane-3alpha,7alpha,12alpha,25-tetrol => water + NADP(3-) + 5beta-cholestane-3alpha,7alpha,12alpha,25,27-pentol in the cytoplasm. RE1812 (EC 1.14.13.67), no gene assigned. PMID 10706592, 11454857, 9931427.
- dioxygen + proton + NADPH(4-) + 5beta-cholestane-3alpha,7alpha-diol => water + NADP(3-) + 5beta-cholestane-3alpha,7alpha,27-triol in the cytoplasm. RE1826, no gene assigned. PMID 11454857.
- 2 dioxygen + proton + 2 NADPH(4-) + 7alpha,26-dihydroxycholesterol => 3 water + 2 NADP(3-) + 3beta,7alpha-dihydroxy-5-cholestenoate in the cytoplasm. RE2632, no gene assigned. PMID 9660774.
- dioxygen + proton + NADPH(4-) + lithocholate => water + NADP(3-) + deoxycholate in the cytoplasm. RE2636, no gene assigned. PMID 11980911.
- dioxygen + proton + NADPH(4-) + 5beta-cholestane-3alpha,7alpha,12alpha,26-tetrol => water + NADP(3-) + 5beta-cholestane-3alpha,7alpha,12alpha,27,27-pentaol in the cytoplasm. RE3251, no gene assigned. PMID 9210654, 9660774.
- 5beta-cholestane-3alpha,7alpha,12alpha,27,27-pentaol <=> water + 3alpha,7alpha,12alpha-trihydroxy-5beta-cholestan-26-al in the cytoplasm. RE3252, no gene assigned. PMID 9210654, 9660774.
- water + choloyl-CoA(4-) <=> proton + coenzyme A(4-) + Cholate c in the mitochondrion. RE1834 (EC 3.1.2.2), encoded by ACOT2 or ACOT7. PMID 10817395, 10944470, 11454857, 11673457. IT - fixed proton
- water + chenodeoxycholoyl-CoA <=> proton + coenzyme A(4-) + chenodeoxycholate in the mitochondrion. RE1835 (EC 3.1.2.2), encoded by ACOT2 or ACOT7. PMID 10817395, 10944470, 11454857, 11673457. IT - fixed proton
- dioxygen + coenzyme A(4-) + 3alpha,7alpha-dihydroxy-5beta-cholestan-26-oyl-CoA => water + propionyl-CoA(4-) + chenodeoxycholoyl-CoA in the mitochondrion. RE1836 (EC 2.3.1.154), encoded by SCP2. PMID 10706581.
- water + propionyl-CoA(4-) => proton + coenzyme A(4-) + propionate in the mitochondrion. RE2649 (EC 3.1.2.2), encoded by ACOT2 or ACOT7. PMID 11013297. IT - fixed proton
- taurine + deoxycholoyl-CoA(4-) <=> proton + coenzyme A(4-) + taurodeoxycholate in the peroxisome. RE1846 (EC 2.3.1.65), encoded by BAAT. PMID 10884298, 11980911. IT - removed 4 h[c] from compEHMN reaction even though not charged formula for EHMN metabolites available but same enzyme and same overall mechanism as in RE1845C
- coenzyme A(4-) + 3alpha,7alpha-dihydroxy-24-oxo-5beta-cholestan-26-oyl-CoA => chenodeoxycholoyl-CoA + propionyl-CoA(4-) in the peroxisome. peroxisomal thiolase 2, encoded by SCP2. PMID 1703300. SCP has two transcripts, second isoform specific to peroxisomes, first is specific for cyt and mit need to double check stoichiometry - reaction cofactors (additional coa + release of prop coa) from BM (Roche) Biochemical Pathways version 2 analog added as per KEGG NJ
- glycine + chenodeoxycholoyl-CoA => coenzyme A(4-) + glycochenodeoxycholate in the peroxisome. bile acid Coenzyme A: amino acid N-acyltransferase (EC 2.3.1.65), encoded by BAAT. fourth version analog added in similarity to BAAT1x, BAAT2x NJ
- coenzyme A(4-) + 3alpha,7alpha,12alpha-trihydroxy-24-oxo-5beta-cholestan-26-oyl-CoA(4-) => choloyl-CoA(4-) + propionyl-CoA(4-) in the peroxisome. peroxisomal thiolase 2 (EC 2.3.1.176), encoded by SCP2. SCP has two transcripts, second isoform specific to peroxisomes, first is specific for cyt and mit need to double check stoichiometry - reaction cofactors (additional coa + release of prop coa) from BM (Roche) Biochemical Pathways NJ
- glycine + choloyl-CoA(4-) => coenzyme A(4-) + glycocholate in the peroxisome. bile acid Coenzyme A: amino acid N-acyltransferase (EC 2.3.1.65), encoded by BAAT. glycine or taurine as substrates, produces glycocholic or taurocholic acids respectively NJ
- coenzyme A(4-) + ATP(4-) + 3alpha,7alpha-dihydroxy-5beta-cholestan-26-oic acid => 3alpha,7alpha-dihydroxy-5beta-cholestan-26-oyl-CoA + AMP(2-) + diphosphate(3-) in the peroxisome. Very-long-chain-fatty-acid-CoA ligase (EC 6.2.1.7), encoded by SLC27A2 or SLC27A5. PMID 10479480. from uniprot and lit - see human recon lit refs divalent cation requirement - unclear which one, reaction inhibited in the presence of EDTA (may just be MgATP or MgATP) - see Kelley and Vessey Biochimica et Biophysica Acta (1994) 1209: 51-55 temporarily will have H+ balance reaction NJ